Regulon: pucR regulon
Organism: Bacillus subtilis 168
Source: SubtiWiki
transcriptional regulator of puc genes (PucR family)
Regulator gene: transcriptional regulator of the purine degradation operon
Function: regulation of purine utilization
Locus: BSU_32420
References: PMID 11344136, 12029039

Activated targets (13):
- guaD (BSU_13170), guanine deaminase
Operon ureA-ureB-ureC
  - ureA (BSU_36660), urease (gamma subunit)
  - ureB (BSU_36650), urease (beta subunit)
  - ureC (BSU_36640), urease (alpha subunit)
- pucI (BSU_36470), allantoin permease
- pucH (BSU_32410), allantoinase
Operon pucF-pucG
  - pucF (BSU_32530), allantoate amidohydrolase
  - pucG (BSU_32520), (S)-ureidoglycine-glyoxylate aminotransferase
Operon pucA-pucB-pucC-pucD-pucE
  - pucA (BSU_32510), xanthine dehydrogenase
  - pucB (BSU_32500), xanthine dehydrogenase
  - pucC (BSU_32490), xanthine dehydrogenase
  - pucD (BSU_32480), xanthine dehydrogenase
  - pucE (BSU_32470), xanthine dehydrogenase

Repressed targets (1):
Operon pucR-pucJ-pucK-pucL-pucM
  - pucR (BSU_32420), transcriptional regulator of puc genes (PucR family): auto-repression

Targets with both effects (4):
Operon pucJ-pucK-pucL-pucM
  - pucJ (BSU_32430), uric acid permease: auto-repression
  - pucK (BSU_32440), uric acid permease: auto-repression
  - pucL (BSU_32450), uricase: auto-repression
  - pucM (BSU_32460), uricase: auto-repression
